Regulon: PpsR regulon
Species: Roseovarius sp. 217
Database: RegPrecise 3
Biological process: Photosynthesis
Effector: Blue light
Regulator family: [Other]
Regulator locus tag: ROS217_22197
Regulog: PpsR - Rhodobacterales
Regulator type: Transcription factor
Regulation mode: repressor
Size: 43 genes in 9 operons
Method: comparative genomics reconstruction; positions are relative to the first gene's start codon

Regulated operons:
- crtE-crtF. Sites: TGTCCAGTATGATTTACA at -63 (score 5); TGTCAGATTTGTGATACA at -38 (score 4.5). Genes: crtE (ROS217_22342): Octaprenyl-diphosphate synthase (EC 2.5.1.-) / Dimethylallyltransferase (EC 2.5.1.1) / Geranyltranstransferase (farnesyldiphosphate synthase) (EC 2.5.1.10) / Geranylgeranyl pyrophosphate synthetase (EC 2.5.1.29); crtF (ROS217_22337): Hydroxyneurosporene methyltransferase (EC 2.1.1.-).
- crtA-bchI-bchD-bchO. Sites: TGTCAACATAAGATGACC at -37 (score 4.5); TGTCTAGTTTAATTGACA at -12 (score 5.3). Genes: crtA (ROS217_22372): Spheroidene monooxygenase; bchI (ROS217_22377): Protoporphyrin IX Mg-chelatase subunit I (EC 6.6.1.1); bchD (ROS217_22382): Protoporphyrin IX Mg-chelatase subunit D (EC 6.6.1.1); bchO (ROS217_22387): Magnesium-chelatase 30 kDa subunit (EC 6.6.1.1).
- bchF-bchN-bchB-bchH-bchL-bchM-pucC2-puhA-RSP_0292-RSP_0293-RSP_6110-acsF-RSP_0295-hemA. Sites: TGTCAAATTATCCTGACA at -247 (score 5.3); TGTAAATTATAATTGACA at -76 (score 5.5). Genes: bchF (ROS217_22207): 2-vinyl bacteriochlorophyllide hydratase BchF (EC 4.2.1.-); bchN (ROS217_22212): Light-independent protochlorophyllide reductase subunit N (EC 1.18.-.-); bchB (ROS217_22217): Light-independent protochlorophyllide reductase subunit B (EC 1.18.-.-); bchH (ROS217_22222): Protoporphyrin IX Mg-chelatase subunit H (EC 6.6.1.1); bchL (ROS217_22227): Light-independent protochlorophyllide reductase iron-sulfur ATP-binding protein ChlL (EC 1.18.-.-); bchM (ROS217_22232): Mg-protoporphyrin O-methyltransferase (EC 2.1.1.11); pucC2 (ROS217_22237): Light-harvesting 1 (B870) complex assembly; puhA (ROS217_22242): Photosynthetic reaction center H subunit; RSP_0292 (ROS217_22247): Putative photosynthetic complex assembly protein; RSP_0293 (ROS217_22252): hypothetical protein; RSP_6110 (ROS217_22257): hypothetical protein; acsF (ROS217_22262): Mg protoporphyrin IX monomethyl ester oxidative cyclase (aerobic) (EC 1.14.13.81); RSP_0295 (ROS217_22267): hypothetical protein; hemA (ROS217_22272): 5-aminolevulinate synthase (EC 2.3.1.37).
- crtI-crtB-tspO. Sites: TGTCAGATAAGTCTGACA at -89 (score 5.2); TGTCAATTAAACTAGACA at -34 (score 5.3). Genes: crtI (ROS217_22367): Phytoene desaturase, neurosporene or lycopene producing (EC 1.3.-.-); crtB (ROS217_22362): Phytoene synthase (EC 2.5.1.32); tspO (ROS217_22357): Regulatory protein TspO.
- ppaA-ppsR. Site: TGTCAGGATAATTTGACA at -218 (score 5.3). Genes: ppaA (ROS217_22202): PpaA, heme-binding SCHIC domain sensory protein, regulator for photosystem formation; ppsR (ROS217_22197): Regulator of carotenoid biosynthesis PpsR.
- bchC-bchX-bchY-bchZ-pufQ-pufB-pufA-pufL-pufM-pufC-dxsA. Sites: TGTCAAGTCAGCCTGACG at -187 (score 4.6); TGTAAAGAAAGATTGACA at -153 (score 5.1); TGTCCGGTTACACTTACA at -127 (score 4.6). Genes: bchC (ROS217_22332): Chlorophyll synthesis pathway, bchC; bchX (ROS217_22327): Chlorophyllide reductase subunit BchX (EC 1.18.-.-); bchY (ROS217_22322): Chlorophyllide reductase subunit BchY (EC 1.18.-.-); bchZ (ROS217_22317): Chlorophyllide reductase subunit BchZ (EC 1.18.-.-); pufQ (ROS217_22312): Protein PufQ, involved in assembly of B875 and B800-850 pigment-protein complexes; pufB (ROS217_22307): Light-harvesting LHI, beta subunit; pufA (ROS217_22302): Light-harvesting LHI, alpha subunit; pufL (ROS217_22297): Photosynthetic reaction center L subunit; pufM (ROS217_22292): Photosynthetic reaction center M subunit; pufC (ROS217_22287): Photosynthetic reaction center cytochrome c subunit; dxsA (ROS217_22282): 1-deoxy-D-xylulose 5-phosphate synthase (EC 2.2.1.7).
- bchG-pucC-bchP. Sites: TGTATAGTTTAATTGACA at -20 (score 5.2); TGTCACAGAGTCCTTACA at 5 (score 4.1). Genes: bchG (ROS217_22192): Bacteriochlorophyll/chlorophyll synthetase; pucC (ROS217_22187): Bacteriochlorophyll synthase 44.5 kDa chain; bchP (ROS217_22182): Geranylgeranyl hydrogenase BchP; Geranylgeranyl reductase (EC 1.3.1.83).
- crtD-ctrC. Sites: TGTATCACAAATCTGACA at -72 (score 4.5); TGTAAATCATACTGGACA at -47 (score 5). Genes: crtD (ROS217_22347): Methoxyneurosporene dehydrogenase (EC 1.14.99.-); ctrC (ROS217_22352): Hydroxyneurosporene synthase.
- bchE-bchJ. Site: TGTCAAGTTAAGTTGACA at -58 (score 5.7). Genes: bchE (ROS217_16035): Mg-protoporphyrin IX monomethyl ester oxidative cyclase (anaerobic) (EC 1.14.13.81); bchJ (ROS217_16030): Protein BchJ, involved in reduction of C-8 vinyl of divinyl protochlorophyllide.
